# hsa-miR-655-5p
Organism: Homo sapiens
Identifier: MIMAT0026626

Regulation collected from pathway and interaction resources:
HNF4A (Hepatocyte nuclear factor 4-alpha) induces transcription of hsa-miR-655-5p [TransmiR; PMID 23775631]
TP53 (Cellular tumor antigen p53) induces transcription of hsa-miR-655-5p [TransmiR; PMID 26320179]